Gene set: LEE_HY5_UP
Species: Arabidopsis thaliana
Database: PlantGSEA
Description: Genes Positively Regulated by HY5 (Table 1 PubmedID:17337630)

The transcription factor LONG HYPOCOTYL5 (HY5) acts downstream of NA families of the photoreceptors and promotes photomorphogenesis. Although it is well accepted that HY5 acts to regulate target gene expression, in vivo binding of HY5 to any of its target gene promoters has yet to be demonstrated. Here, we used a chromatin immunoprecipitation procedure to verify suspected in vivo HY5 binding sites. We demonstrated that in vivo association of HY5 with promoter targets is not altered under distinct light qualities or during light-to-dark transition. Coupled with DNA chip hybridization using a high-density 60-nucleotide oligomer microarray that contains one probe for every 500 nucleotides over the entire Arabidopsis thaliana genome, we mapped genome-wide in vivo HY5 binding sites. This analysis showed that HY5 binds preferentially to promoter regions in vivo and revealed >3000 chromosomal sites as putative HY5 binding targets. HY5 binding targets tend to be enriched in the early light-responsive genes and transcription factor genes. Our Data thus support a model in which HY5 is a high hierarchical regulator of the transcriptional cascades for photomorphogenesis.
Authors: Liming Lai and Xijin Ge
Collection: Literature

Genes (151):
ABCI20, ABCI21, ACS8, ADR1, AGC2-1, ALP, ANNAT1, ARL, AT1G02810, AT1G07135, AT1G09480, AT1G18740, AT1G19210, AT1G19380, AT1G22750, AT1G24140, AT1G25400, AT1G56660, AT1G57770, AT1G61890, AT1G68620, AT1G76600, AT1G77640, AT1G78990, AT1G80850,
AT2G02870, AT2G03300, AT2G22880, AT2G25460, AT2G27080, AT2G29670, AT2G34330, AT2G34990, AT2G35290, AT2G36220, AT2G37530, AT2G39650, AT2G41640, AT3G01830, AT3G02840, AT3G06160, AT3G09010, AT3G13600, AT3G17130, AT3G46080, AT3G50800, AT3G50850, AT3G52740, AT3G55240, AT3G56880,
AT3G61680, AT3G62260, AT4G13010, AT4G27250, AT4G27280, AT4G29780, AT4G32800, AT4G33920, AT4G34150, AT5G02280, AT5G15510, AT5G41170, AT5G45630, AT5G47590, AT5G49280, AT5G51190, AT5G52020, AT5G53310, AT5G57510, AT5G64550, AT5G65260, AT5G65300, AT5G66650, ATGA2OX1, BBX28,
BME3, BPEp, CBF1, CHIL, CIPK20, CK1, CML38, CMPG1, CMPG2, CPK28, CXE20, CYCP3;2, CYP707A3, CYP94B3, DFL1, DIP2, DREB26, DREB2A, DSPTP1, ERF-1, ERF8, EXO, F3H, FBS1, FLS1,
FRB1, FUM2, GPX7, HSFA6B, HSFB2A, INVH, J11, JAZ1, JAZ5, KCS12, LECRKA4.2, LOX3, LYK5, MAM1, MAPKKK14, MAPKKK17, MKK9, MPC, MYB12, MYB51, MYB74, NCED3, NPR3, NUDT21, NUDT4,
OPCL1, PAO1, PAR1, PMT6, PUB19, PUB23, RAV2, RDUF2, RHL41, RHS19, RRTF1, RSH2, SCAR4, SRC2, SRO5, SYP122, SZF1, TCH3, tny, TPPI, TT4, UCP5, WRKY48, XT1, YUC5,
ZAT11
